Relations of Homo sapiens LINC00997 in Comparative Toxicogenomics Database, through Pathway Commons
Pathway Commons computed the links between genes from records about chemicals. Many just mean that two genes share a chemical or a treatment in the cited papers.

LINC00997 has its expression controlled by NOG [PMID 27188386].
LINC00997 is affected by N,N-diethyl-m-toluamide [PMID 28991164]; aristolochic acid A [PMID 33212167]; dorsomorphin [PMID 27188386]; fipronil [PMID 28991164]; triclosan [PMID 30510588]; valproic acid [PMID 26272509, 27188386, 28001369].